Regulon: Purine regulon
Species: Lactobacillus fermentum IFO 3956
Database: RegPrecise 3
Biological process: Purine metabolism
Effector: Adenine; Guanine
Regulator family: RF00167
Regulog: Purine - Lactobacillaceae
Regulator type: RNA regulatory element
Size: 1 genes in 1 operons
Method: comparative genomics reconstruction; positions are relative to the first gene's start codon

Regulated operons:
- pbuX. Element: ATTTAGAAAACGTAA... at -146 (score 70.1). Genes: pbuX (LAF_1694): Xanthine/uracil permease.
